ARID5B
Organism: Homo sapiens
Identifier: Q14865
Protein name: AT-rich interactive domain-containing protein 5B

Regulation collected from pathway and interaction resources:
1. PHF2 (Lysine-specific demethylase PHF2) activates ARID5B [SIGNOR; PMID 21532585]
2. ESR1 (Estrogen receptor) induces transcription of ARID5B [DoRothEA-A, HTRI, HTRIdb, PAZAR, ReMap, DoRothEA confidence A; PMID 20034404]
3. FOXP3 (Forkhead box protein P3) regulates transcription of ARID5B [HTRIdb; PMID 20554955]
4. STAT6 (Signal transducer and activator of transcription 6) regulates transcription of ARID5B [PAZAR; PMID 21828071]
5. Small molecules without a cited paper, each acts on ARID5B: 5291 [CancerDrugsDB]
6. Binding partners, no direction known: HDAC1 [HINT, IntAct; PMID 23752268, 26496610, 33961781, 35271311]

Intercellular roles and location: intracellular